Neuroprotective Natural Products’ Regulatory Effects on Depression via Gut–Brain Axis Targeting Tryptophan
Neuroprotective Natural Products’ Regulatory Effects on Depression via Gut–Brain Axis Targeting Tryptophan. Humna Liaqat, et al. Nutrients. 2022 Aug;14(16):3270. PMC9413544, F1

Three Integrated pathways of tryptophan metabolism. Tryptophan (Trp) is an essential amino acid obtained from dietary protein. The majority of Trp is metabolized alongside the kynurenine pathway to produce different molecules collectively referred to as kynurenines. The most widely studied fate of Trp is the downstream conversion to serotonin and melatonin. Trp availability is also altered by gut microbes generating either indole or its derivatives, tryptamine or serotonin, which can affect the gastrointestinal tract. TDO, tryptophan 2,3-dioxygenase; IDO, indoleamine 2,3-dioxygenase; Fmd, formamidase; KAT, kynurenine aminotransferase; KrA, kynureninase A; KMO, kynurenine hydroxylase (monooxygenase); KrB, kynureninase B; NAD, nicotinamide adenine dinucleotides; TpH, tryptophan hydroxylase; AAAD, aromatic amine acid decarboxylase; AANAT, arylakylamine-N-acetyltransferase; HIOMT, hydroxyindolo-O-methyltransferase; MAO, monoamine oxidase; AlDh, aldehyde dehydrogenase; TrpD, tryptophan decarboxylase; TNA, tryptophanase; SLT, sulfotransferase; TMO, tryptophan monooxygenase; IaaH, indoleacetamide hydrolase; IaaD, indoleacetate decarboxylase; Arat, aromatic amino acid aminotransferase; ID, indolepyruvate decarboxylase; ADhn, alcohol dehydrogenase; fldH, phenyllactate dehydrogenase; ILD, indolelactate dehydratase; ACD, acyl-CoA dehydrogenase.

Automatic matches of the figure's words to Homo sapiens gene names (unchecked): KMO, AANAT, ACD
